Pathway figure: Summary of the miRNAs and the TGFB pathway involved in HSCs
Paper: Therapeutic Potential of MicroRNA: A New Target to Treat Intrahepatic Portal Hypertension?. Can-Jie Guo, et al. Biomed Res Int. 2014;2014:797898. PMC4000931, F2
Candidate Mus musculus genes, from OCR of the figure and alias matching: Smad6, Smad7, Smad2, Smad3, Tgfbr2, Smad4

Caption: Summary of the miRNAs and the TGF-β pathway involved in HSCs. The particular TGF-β signaling pathway affected by miRNAs is described in detail in the review.
